# D-Galactose
Organism: Mus musculus

Receptors in cell-cell communication lists:
Slc2a1 (Solute carrier family 2, facilitated glucose transporter member 1): listed by MEBOCOST; metabolite transporter
Slc2a10 (Solute carrier family 2, facilitated glucose transporter member 10): listed by MEBOCOST; metabolite transporter
Slc2a2 (Solute carrier family 2, facilitated glucose transporter member 2): listed by MEBOCOST; metabolite transporter
Slc2a3 (Solute carrier family 2, facilitated glucose transporter member 3): listed by MEBOCOST; metabolite transporter
Slc2a8 (Solute carrier family 2, facilitated glucose transporter member 8): listed by MEBOCOST; metabolite transporter